Cysteine metabolism in Saccharomyces cerevisiae S288C
Subsystem of OptFlux repository model iTO977, a genome-scale metabolic model of Saccharomyces cerevisiae S288C. It holds 10 reactions and 9 genes.

reaction | equation | compartment | EC | gene rule | PMID
Serine transacetylase | acetyl-CoA_C23H38N7O17P3S + L-serine_C3H7NO3 -> O-acetyl-L-serine_C5H9NO4 + coenzyme A_C21H36N7O16P3S | cytoplasm | 2.3.1.30 | - | -
Putative cysteine synthase | O-acetyl-L-serine_C5H9NO4 + H2S_H2S -> L-cysteine_C3H7NO2S + acetate_C2H4O2 | cytoplasm | 2.5.1.47 | MCY1 | -
Homoserine O-acetyltransferase | acetyl-CoA_C23H38N7O17P3S + L-homoserine_C4H9NO3 <-> O-acetyl-L-homoserine_C6H11NO4 + coenzyme A_C21H36N7O16P3S | cytoplasm | 2.3.1.31 | MET2 | -
Putative cysteine synthase | tRNA(Cys) [mitochondrion] + ATP_C10H16N5O13P3 [mitochondrion] + L-cysteine_C3H7NO2S [mitochondrion] -> L-cysteinyl-tRNA(Cys) [mitochondrion] + AMP_C10H14N5O7P [cytoplasm] + diphosphate_H4O7P2 [mitochondrion] | several | 2.5.1.47 | MCY1 | -
Sulfate adenylyltransferase | sulfate_H2O4S + ATP_C10H16N5O13P3 -> diphosphate_H4O7P2 + 5'-adenylyl sulfate_C10H14N5O10PS | cytoplasm | 2.7.7.4 | MET3 | -
ADP-sulfurylase | sulfate_H2O4S + ADP_C10H15N5O10P2 <-> phosphate_H3O4P + 5'-adenylyl sulfate_C10H14N5O10PS | cytoplasm | 2.7.7.5 | APA1 | -
Adenylyl-sulfate kinase | 5'-adenylyl sulfate_C10H14N5O10PS + ATP_C10H16N5O13P3 -> 3'-phospho-5'-adenylyl sulfate_C10H15N5O13P2S + ADP_C10H15N5O10P2 | cytoplasm | 2.7.1.25 | MET14 | -
Phosphoadenosine phosphosulfate reductase | thioredoxin dithiol_C6H9NO2S2R2 + 3'-phospho-5'-adenylyl sulfate_C10H15N5O13P2S -> sulfite_H2O3S + thioredoxin disulfide_C6H7NO2S2R2 + adenosine 3',5'-bisphosphate_C10H15N5O10P2 | cytoplasm | 1.8.4.8 | MET16 | -
3'(2'),5'-bisphosphate nucleotidase | adenosine 3',5'-bisphosphate_C10H15N5O10P2 -> phosphate_H3O4P + AMP_C10H14N5O7P | cytoplasm | 3.1.3.7 | MET22 | -
Sulfite reductase [NADPH] subunit beta | sulfite_H2O3S + 3 NADPH_C21H30N7O17P3 <-> 3 NADP(+)_C21H28N7O17P3 + H2S_H2S | cytoplasm | 1.8.1.2 | MET10 or MET5 | -

Genes: MCY1, APA1, MET10, MET5, MET3, MET2, MET22, MET14, MET16